1-Cyclohexenecarboxylic acid
KEGG compound C12101
Also called: Cyclohex-1-enecarboxylic acid; 1-Cyclohexene-1-carboxylic acid

## Properties
* Formula: C7H10O2
* Exact mass: 126.0681
* Mol weight: 126.15

## Cross-references
* CAS: 636-82-8
* PubChem: 14248
* ChEBI: 29565
* KNApSAcK: C00000336
* J-GLOBAL: J36.755I
